Possible Homo sapiens genes, matched automatically to the figure's text: PDK4, METTL3, METTL14, ENO2, HK2, WTAP, BPTF, ALKBH5, FTO, YTHDF1

Caption: m6A methylases that participate in cancer glycolytic metabolic pathways. Cancer cells rely on glycolytic pathways to meet their energy needs for growth and proliferation, and m6A-associated enzymes participate in the cancer glycolytic pathway. The m6A methyltransferase METTL3 is able to promote glycolysis and tumor progression through m6A modification-mediated downstream targets (PDK4, GLUT1, HK2, GLUT1, GLUT4 and ENO2). METTL14 inhibits glycolysis and tumor progression by accelerating the degradation of BPTF mRNA. WTAP is able to mediate the glycolytic process of tumors and promote tumor progression through either upregulating ENO1 expression or enhancing the stability of HK2 mRNA in an m6A-dependent manner. ALKBH5 has a dual effect on the glycolytic pathway, on one hand attenuating CK2α, and on the other hand increasing the stability of GLUT4 mRNA, thereby promoting the glycolysis of breast cancer cells. FTO inhibits glycolysis and thyroid cancer growth by reducing the stability of apoE mRNA in an m6A-dependent manner. Finally, YTHDF1 enhances glycolysis by improving the protein translation of PKM2, thereby promoting the progression of breast cancer. apoE, apolipoprotein E; METTL3/4, methyltransferase-like 3/4; WTAP, Wilms tumor 1-associated protein; FTO, fat mass and obesity-associated protein; ALKBH5, α-ketoglutarate-dependent dioxygenase homolog 5; PDK4, pyruvate dehydrogenase kinase 4; GLUT1/4, glucose transporter 1/4; YTHDF1/2/3, YTH domain family protein 1/2/3; HK2, hexokinase 2; ENO2, enolase 2; BPTF, bromodomain PHD finger transcription factor; CK2α, casein kinase 2α; m6A, N6-methyladenosine; PKM2, pyruvate kinase M2; ENO2, enolase 2
Paper: Mechanisms of N6-methyladenosine modification in tumor development and potential therapeutic strategies (Review). Xi Pu, et al. Int J Oncol. 2023 Jun;62(6). PMC10198710, F2
Pathway figure: m6A methylases that participate in cancer glycolytic metabolic pathways
